Food Coloring Agents
Rattus norvegicus, Comparative Toxicogenomics Database, MeSH D005505

Food Coloring Agents results in decreased expression of protein:
- Chrna4, Grin2a (PMID 23429044)
- Gsta1, Gstt1 (PMID 27852938)

Food Coloring Agents results in increased expression of protein:
- Chrnb2, Grin2a (PMID 23429044)
- Gstm1 (PMID 27852938)

Food Coloring Agents affects the expression of protein:
- Cyp1a1 (PMID 27852938)

Effects on cell and tissue processes:
- [Food Coloring Agents results in increased abundance of [brilliant blue co-treated with Indigo Carmine co-treated with Fast Green FCF co-treated with Erythrosine co-treated with Tartrazine co-treated with 6-hydroxy-5-((p- sulfophenyl)azo)-2-naphthalenesulfonic acid disodium salt co-treated with orange B]] which results in decreased habituation (PMID 551301)
- [Food Coloring Agents results in increased abundance of [brilliant blue co-treated with Indigo Carmine co-treated with Fast Green FCF co-treated with Erythrosine co-treated with Allura Red AC Dye co-treated with Tartrazine co-treated with 6-hydroxy-5-((p- sulfophenyl)azo)-2-naphthalenesulfonic acid disodium salt co-treated with orange B]] which results in decreased learning (PMID 7464455)
- [Food Coloring Agents results in increased abundance of [brilliant blue co-treated with Indigo Carmine co-treated with Fast Green FCF co-treated with Erythrosine co-treated with Tartrazine co-treated with 6-hydroxy-5-((p- sulfophenyl)azo)-2-naphthalenesulfonic acid disodium salt co-treated with orange B]] which results in decreased learning (PMID 551301)
- Food Coloring Agents affects locomotion involved in locomotory behavior (PMID 22323474)
- [Food Coloring Agents results in increased abundance of [brilliant blue co-treated with Indigo Carmine co-treated with Fast Green FCF co-treated with Erythrosine co-treated with Allura Red AC Dye co-treated with Tartrazine co-treated with 6-hydroxy-5-((p- sulfophenyl)azo)-2-naphthalenesulfonic acid disodium salt co-treated with orange B]] which results in increased locomotory behavior (PMID 7464455)
- [Food Coloring Agents results in increased abundance of [brilliant blue co-treated with Indigo Carmine co-treated with Fast Green FCF co-treated with Erythrosine co-treated with Tartrazine co-treated with 6-hydroxy-5-((p- sulfophenyl)azo)-2-naphthalenesulfonic acid disodium salt co-treated with orange B]] which results in decreased locomotory behavior (PMID 551301)
